FFAR1
Type: protein
Organism: Homo sapiens
Identifier: O14842
Protein name: Free fatty acid receptor 1

Targets:
- FFAR1 up-regulates the activity of GNA12 by binding. PMID 31160049
- FFAR1 up-regulates the activity of GNAI1 by binding. PMID 31160049
- FFAR1 up-regulates the activity of GNAL by binding. PMID 31160049
- FFAR1 up-regulates the activity of GNAO1 by binding. PMID 31160049
- FFAR1 up-regulates the activity of GNAQ by binding. PMID 31160049
- FFAR1 up-regulates the activity of GNAS by binding. PMID 31160049